Compound: AMP (part 2 of 2)
KEGG compound C00020

Reactions
* O-Carbamoyladenylate + Kanamycin A <=> AMP + 6''-O-Carbamoylkanamycin A (R10544, EC 6.1.2.2)
* ATP + (2S,5S)-trans-Carboxymethylproline <=> AMP + Diphosphate + (3S,5S)-Carbapenam-3-carboxylic acid (R10556, EC 6.3.3.6)
* FAD + [Protein]-L-threonine <=> [Protein]-FMN-L-Threonine + AMP (R10613, EC 2.7.1.180)
* L-Threonylcarbamoyladenylate + tRNA adenine <=> AMP + N6-L-Threonylcarbamoyladenine in tRNA (R10648, EC 2.3.1.234)
* L-Tryptophan + L-Proline + 2 ATP <=> Brevianamide F + 2 AMP + 2 Diphosphate (R10661)
* ADP-5-ethyl-4-methylthiazole-2-carboxylate + H2O <=> 2-(2-Carboxy-4-methylthiazol-5-yl)ethyl phosphate + AMP (R10711)
* Tobramycin + Carbamoyl phosphate + ATP + H2O <=> Nebramycin 5' + AMP + Diphosphate + Orthophosphate (R10767, EC 6.1.2.2)
* Kanamycin A + Carbamoyl phosphate + ATP + H2O <=> 6''-O-Carbamoylkanamycin A + AMP + Diphosphate + Orthophosphate (R10768, EC 6.1.2.2)
* ATP + 3-[(3aS,4S,7aS)-7a-Methyl-1,5-dioxo-octahydro-1H-inden-4-yl]propanoate + CoA <=> AMP + Diphosphate + 3-[(3aS,4S,7aS)-7a-Methyl-1,5-dioxo-octahydro-1H-inden-4-yl]propanoyl-CoA (R10769, EC 6.2.1.41)
* ATP + Delta4-Dafachronic acid + CoA <=> AMP + Diphosphate + (25S)-3-Oxocholest-4-en-26-oyl-CoA (R10770, EC 6.2.1.42)
* ATP + 2-Hydroxy-7-methoxy-5-methyl-1-naphthoate + CoA <=> AMP + Diphosphate + 2-Hydroxy-7-methoxy-5-methyl-1-naphthoyl-CoA (R10771, EC 6.2.1.43)
* ATP + 3-(Methylthio)propanoate + CoA <=> AMP + Diphosphate + 3-(Methylthio)propanoyl-CoA (R10820, EC 6.2.1.44)
* ADP + DNA(n) + 5'-Phospho-DNA(m) <=> AMP + Orthophosphate + DNA(n+m) (R10822, EC 6.5.1.7)
* AMP + Orthophosphate <=> Adenine + D-Ribose 1,5-bisphosphate (R10836, EC 2.4.2.57)
* 5 ATP + 3 L-4-Hydroxyphenylglycine + L-Arginine + L-Serine + H2O <=> 5 AMP + 5 Diphosphate + Nocardicin G + L-4-Hydroxyphenylglycyl-L-arginine (R10880)
* ATP + Fumarate + L-2,3-Diaminopropanoate <=> AMP + Diphosphate + N3-Fumaroyl-L-2,3-diaminopropanoate (R10940, EC 6.3.2.46)
* ATP + L-allo-Isoleucine + Peptidyl-carrier protein <=> AMP + Diphosphate + L-allo-Isoleucyl-[peptidyl-carrier protein] (R11084, EC 6.2.1.46)
* NADH + H2O <=> AMP + NMNH (R11104, EC 3.6.1.22)
* ATP + (R)-Lipoate + [Lipoyl-carrier protein]-L-lysine <=> Protein N6-(lipoyl)lysine + AMP + Diphosphate (R11143, EC 6.3.1.20)
* Kanamycin B + Carbamoyl phosphate + ATP + H2O <=> Nebramycin factor 4 + AMP + Diphosphate + Orthophosphate (R11279, EC 6.1.2.2)
* Thiamin diphosphate + ADP <=> Thiamin triphosphate + AMP (R11319, EC 2.7.4.3)
* ATP + (S)-beta-Tyrosine + Peptidyl-carrier protein <=> AMP + Diphosphate + (S)-beta-Tyrosyl-[pcp] (R11367, EC 6.2.1.-)
* ATP + 6-Methylsalicylate + CoA <=> AMP + Diphosphate + 6-Methylsalicylyl-CoA (R11370, EC 6.2.1.-)
* ATP + (R)-2-Aza-beta-tyrosine + Peptidyl-carrier protein <=> AMP + Diphosphate + (R)-2-Aza-beta-tyrosyl-[pcp] (R11392, EC 6.2.1.-)
* ATP + Malonyl-[acyl-carrier protein] + L-Glutamine + H2O <=> AMP + Diphosphate + Malonamoyl-[acyl-carrier protein] + L-Glutamate (R11515, EC 6.3.5.-)
* ADP + alpha-D-Ribose 1-phosphate <=> AMP + D-Ribose 1,5-bisphosphate (R11535, EC 2.7.1.212)
* ATP + L-Carnitine + CoA <=> AMP + Diphosphate + L-Carnitinyl-CoA (R11632, EC 6.2.1.48)
* L-2-Aminoadipate 6-semialdehyde + NADP+ + AMP + Diphosphate <=> L-2-Aminoadipate + NADPH + H+ + ATP (R11679, EC 1.2.1.95)
* ATP + L-Isoleucine + Acetoacetyl-CoA <=> AMP + Diphosphate + Tenuazonic acid + CoA (R11723, EC 6.3.2.50)
* (2R,3S)-2-Alkyl-3-hydroxyalkanoate + ATP <=> cis-3-Alkyl-4-alkyloxetan-2-one + AMP + Diphosphate (R11775, EC 6.1.3.1)
* ATP + 4-Hydroxybenzoate + Acyl-carrier protein <=> AMP + Diphosphate + 4-Hydroxybenzoyl-[acp] (R11872, EC 6.2.1.50)
* 4-Hydroxybenzoyl-adenylate + Acyl-carrier protein <=> AMP + 4-Hydroxybenzoyl-[acp] (R11873, EC 6.2.1.50)
* ATP + 17-(4-Hydroxyphenyl)heptadecanoate + Acyl-carrier protein <=> AMP + Diphosphate + 17-(4-Hydroxyphenyl)heptadecanoyl-[acp] (R11922, EC 6.2.1.51)
* 17-(4-Hydroxyphenyl)heptadecanoyl adenylate + Acyl-carrier protein <=> AMP + 17-(4-Hydroxyphenyl)heptadecanoyl-[acp] (R11923, EC 6.2.1.51)
* ATP + 19-(4-Hydroxyphenyl)nonadecanoate + Acyl-carrier protein <=> AMP + Diphosphate + 19-(4-Hydroxyphenyl)nonadecanoyl-[acp] (R11924, EC 6.2.1.51)
* 19-(4-Hydroxyphenyl)nonadecanoyl adenylate + Acyl-carrier protein <=> AMP + 19-(4-Hydroxyphenyl)nonadecanoyl-[acp] (R11925, EC 6.2.1.51)
* ATP + L-Firefly luciferin + CoA <=> AMP + Diphosphate + L-Firefly luciferyl-CoA (R11926, EC 6.2.1.52)
* ATP + L-Glutamine + H2O <=> AMP + Orthophosphate + N5-Phospho-L-glutamine (R11941, EC 2.7.3.13)
* ATP + (-)-Jasmonic acid + L-Amino acid <=> AMP + Diphosphate + Jasmonoyl-L-amino acid (R11950, EC 6.3.2.52)
* ATP + Rifampicin + H2O <=> AMP + 21-Phosphorifampicin + Orthophosphate (R11964, EC 2.7.9.6)
* Deamino-NAD+ + HCO3- <=> AMP + Pyridinium-3,5-biscarboxylic acid mononucleotide (R12017, EC 2.5.1.143)
* (L-Prolyl)adenylate + Peptidyl-carrier protein <=> AMP + L-Prolyl-[pcp] (R12057, EC 6.2.1.53)
* 5-Carboxy-1-(5-O-phospho-beta-D-ribofuranosyl)pyridin-1-ium-3-carbonyl adenylate + [Protein]-L-cysteine <=> AMP + [Protein]-S-[5-carboxy-1-(5-O-phosphono-beta-D-ribofuranosyl)pyridin-1-ium-3-carbonyl]-L-cysteine (R12060, EC 4.4.1.37)
* [Protein]-L-cysteine + Pyridinium-3,5-biscarboxylic acid mononucleotide + ATP <=> [Protein]-dehydroalanine + Pyridinium-3-carboxy-5-thiocarboxylic acid mononucleotide + AMP + Diphosphate (R12062, EC 4.4.1.37)
* 1-(5-O-Phospho-beta-D-ribofuranosyl)-5-(sulfanylcarbonyl)pyridin-1-ium-3-carbonyl adenylate + [Protein]-L-cysteine <=> AMP + [Protein]-S-[1-(5-O-phosphono-beta-D-ribofuranosyl)-5-(sulfanylcarbonyl)pyridin-1-ium-3-carbonyl]-L-cysteine (R12064, EC 4.4.1.37)
* [Protein]-L-cysteine + Pyridinium-3-carboxy-5-thiocarboxylic acid mononucleotide + ATP <=> [Protein]-dehydroalanine + Pyridinium-3,5-biscarboxylic acid mononucleotide + AMP + Diphosphate (R12066, EC 4.4.1.37)
* ATP + Medium-chain fatty acid + Acyl-carrier protein <=> AMP + Diphosphate + Medium-chain acyl-[acyl-carrier protein] (R12148, EC 6.2.1.47)
* L-Tyrosinal + NADP+ + AMP + Diphosphate <=> L-Tyrosine + NADPH + H+ + ATP (R12235, EC 1.2.1.101)
* ATP + UDP-N-acetyl-alpha-D-muramoyl-L-alanyl-L-glutamate + H2O <=> AMP + Diphosphate + UDP-N-acetylmuramoyl-L-alanyl-D-glutamate (R12271, EC 5.1.1.23)
* ATP + Malonate + CoA <=> AMP + Diphosphate + Malonyl-CoA (R12300, EC 6.2.1.76, 6.2.1.-)
* ATP + L-2,3-Diaminopropanoate + Citrate <=> AMP + Diphosphate + 2-[(L-Alanin-3-ylcarbamoyl)methyl]-2-hydroxybutanedioate (R12308, EC 6.3.2.54)
* ATP + 2-[(2-Aminoethylcarbamoyl)methyl]-2-hydroxybutanedioate + L-2,3-Diaminopropanoate <=> AMP + Diphosphate + 2-[(L-Alanin-3-ylcarbamoyl)methyl]-3-(2-aminoethylcarbamoyl)-2-hydroxypropanoate (R12311, EC 6.3.2.55)
* ATP + 2-[(L-Alanin-3-ylcarbamoyl)methyl]-3-(2-aminoethylcarbamoyl)-2-hydroxypropanoate + 2-Oxoglutarate <=> AMP + Diphosphate + Staphyloferrin B (R12312, EC 6.3.2.56)
* ADP + L-Serine <=> AMP + O-Phospho-L-serine (R12342, EC 2.7.1.226)
* 5'-O-Phosphonoadenylyl-(3'->5')-adenosine + H2O <=> 2 AMP (R12346, EC 3.1.4.60)
* N3-Fumaroyl-L-2,3-diaminopropanoate + L-Glutamine + ATP + H2O <=> 3-{[(2E)-4-Amino-4-oxobut-2-enoyl]amino}-L-alanine + L-Glutamate + AMP + Diphosphate (R12352, EC 6.3.5.-)
* D-Ornithine + Citrate + ATP <=> N5-Citryl-D-ornithine + AMP + Diphosphate (R12353, EC 6.3.2.58)
* N5-Citryl-D-ornithine + Citrate + ATP <=> Staphyloferrin A + AMP + Diphosphate (R12354, EC 6.3.2.57)
* (Stearoyl)adenylate + Peptidyl-carrier protein <=> AMP + Stearoyl-[(hydroxy)phthioceranic acid synthase] (R12394, EC 6.2.1.57)
* ATP + Octadecanoic acid + Peptidyl-carrier protein <=> AMP + Diphosphate + Stearoyl-[(hydroxy)phthioceranic acid synthase] (R12395, EC 6.2.1.57)
* (Palmitoyl)adenylate + Peptidyl-carrier protein <=> AMP + Palmitoyl-[(hydroxy)phthioceranic acid synthase] (R12397, EC 6.2.1.57)
* ATP + Hexadecanoic acid + Peptidyl-carrier protein <=> AMP + Diphosphate + Palmitoyl-[(hydroxy)phthioceranic acid synthase] (R12398, EC 6.2.1.57)
* Anthranilate + L-Tryptophan + L-Alanine + 3 ATP <=> Fumiquinazoline F + 3 AMP + 3 Diphosphate + H2O (R12417, EC 6.3.2.-)
* Fumiquinazoline F-indoline-2',3'-diol + L-Alanine + ATP <=> Fumiquinazoline A + AMP + Diphosphate + H2O (R12419, EC 6.3.2.-)
* ATP + Octanoic acid + Lipoyl-carrier protein E2 <=> [Lipoyl-carrier protein E2]-N6-octanoyl-L-lysine + AMP + Diphosphate (R12429, EC 6.3.1.20)
* ATP + (R)-Lipoate + Glycine cleavage system H <=> Lipoylprotein + AMP + Diphosphate (R12433, EC 6.3.1.20)
* Dihydrolipoyl-AMP + Lipoyl-carrier protein E2 <=> Enzyme N6-(lipoyl)lysine + AMP + 2 H+ (R12435)
* ATP + (R)-Lipoate + Lipoyl-carrier protein E2 <=> Enzyme N6-(lipoyl)lysine + AMP + Diphosphate (R12449, EC 6.3.1.20)
* Lipoyl-AMP + Lipoyl-carrier protein E2 <=> Enzyme N6-(lipoyl)lysine + AMP (R12450)
* ATP + Isophthalate + CoA <=> AMP + Diphosphate + Isophthalyl-CoA (R12485, EC 6.2.1.58)
* ATP + Marinolic acid <=> AMP + Diphosphate + Marinoloyl-CoA (R12494, EC 6.2.1.60)
* ATP + Pseudomonic acid <=> AMP + Diphosphate + Pseudomonoyl-CoA (R12495, EC 6.2.1.60)
* L-Arginine + Peptidyl-carrier protein + ATP <=> L-Arginyl-[pcp] + AMP + Diphosphate (R12573, EC 6.2.1.63)
* (L-Arginyl)adenylate + Peptidyl-carrier protein <=> AMP + L-Arginyl-[pcp] (R12574, EC 6.2.1.63)
* ATP + 3,4-Dihydroxybenzoate + Aryl-carrier protein <=> AMP + Diphosphate + 3,4-Dihydroxybenzoyl-[aryl-carrier protein] (R12575, EC 6.2.1.62)
* (3,4-Dihydroxybenzoyl)adenylate + Aryl-carrier protein <=> AMP + 3,4-Dihydroxybenzoyl-[aryl-carrier protein] (R12577, EC 6.2.1.62)
* UDP-N-acetyl-D-galactosaminuronic acid + ATP + L-Glutamine + H2O <=> UDP-2-acetamido-2-deoxy-alpha-D-galacturonamide + AMP + L-Glutamate + Diphosphate (R12590, EC 6.3.5.-)
* ADP + D-Glucosamine <=> AMP + D-Glucosamine 6-phosphate (R12594, EC 2.7.1.147)
* Spermidine + Citrate + ATP <=> N-Citryl-spermidine + AMP + Diphosphate (R12596, EC 6.3.2.-)
* N-Citryl-spermidine + Spermidine + ATP <=> N8,N'8-Citryl-bis(spermidine) + AMP + Diphosphate (R12598, EC 6.3.2.-)
* N1-(3,4-Dihydroxybenzoyl)-N8-citryl spermidine + Spermidine + ATP <=> N1-(3,4-Dihydroxybenzoyl)-N8,N'8-citryl-bis(spermidine) + AMP + Diphosphate (R12599, EC 6.3.2.-)
* ADP + Polyphosphate <=> AMP + Polyphosphate (R12633, EC 2.7.4.33)
* (Salicyl)adenylate + CoA <=> AMP + 2-Hydroxybenzoyl-CoA (R12641, EC 6.2.1.65)
* ATP + Salicylate + CoA <=> AMP + Diphosphate + 2-Hydroxybenzoyl-CoA (R12642, EC 6.2.1.65)
* Glycyl-AMP + Peptidyl-carrier protein <=> AMP + Glycyl-[peptidyl-carrier protein] (R12722, EC 6.2.1.66)
* ATP + Glycine + Peptidyl-carrier protein <=> AMP + Diphosphate + Glycyl-[peptidyl-carrier protein] (R12723, EC 6.2.1.66)
* (L-Alanyl)adenylate + Peptidyl-carrier protein <=> AMP + L-Alanyl-[peptidyl-carrier protein] (R12726, EC 6.2.1.67)
* ATP + L-Alanine + Peptidyl-carrier protein <=> AMP + Diphosphate + L-Alanyl-[peptidyl-carrier protein] (R12727, EC 6.2.1.67)
* (L-Glutamyl)adenylate + Peptidyl-carrier protein <=> AMP + L-Glutamyl-[peptidyl-carrier protein] (R12729, EC 6.2.1.68)
* ATP + L-Glutamate + Peptidyl-carrier protein <=> AMP + Diphosphate + L-Glutamyl-[peptidyl-carrier protein] (R12730, EC 6.2.1.68)
* (L-Cysteinyl)adenylate + Peptidyl-carrier protein <=> AMP + L-Cysteinyl-protein (R12766, EC 6.2.1.69)
* ATP + L-Cysteine + Peptidyl-carrier protein <=> AMP + Diphosphate + L-Cysteinyl-protein (R12767, EC 6.2.1.69)
* (L-Threonyl)adenylate + Peptidyl-carrier protein <=> AMP + L-Threonyl-[L-threonyl-carrier protein] (R12773, EC 6.2.1.70)
* ATP + L-Threonine + Peptidyl-carrier protein <=> AMP + Diphosphate + L-Threonyl-[L-threonyl-carrier protein] (R12774, EC 6.2.1.70)
* (2,3-Dihydroxybenzoyl)adenylate + Aryl-carrier protein <=> AMP + 2,3-Dihydroxybenzoyl-[aryl-carrier protein] (R12776, EC 6.2.1.71)
* ATP + 2,3-Dihydroxybenzoate + Aryl-carrier protein <=> AMP + Diphosphate + 2,3-Dihydroxybenzoyl-[aryl-carrier protein] (R12777, EC 6.2.1.71)
* (L-Seryl)adenylate + Peptidyl-carrier protein <=> AMP + L-Seryl-[peptidyl-carrier protein] (R12780, EC 6.2.1.72)
* ATP + L-Serine + Peptidyl-carrier protein <=> AMP + Diphosphate + L-Seryl-[peptidyl-carrier protein] (R12781, EC 6.2.1.72)
* (L-Tryptophyl)adenylate + Peptidyl-carrier protein <=> AMP + L-Tryptophyl-[peptidyl-carrier protein] (R12783, EC 6.2.1.73)
* ATP + L-Tryptophan + Peptidyl-carrier protein <=> AMP + Diphosphate + L-Tryptophyl-[peptidyl-carrier protein] (R12784, EC 6.2.1.73)
* ATP + 3-Amino-5-hydroxybenzoate + Acyl-carrier protein <=> 3-Amino-5-hydroxybenzoyl-[acyl-carrier protein] + AMP + Diphosphate (R12789, EC 6.2.1.74)
* (Salicyl)adenylate + Peptidyl-carrier protein <=> AMP + Salicyl-[peptidyl-carrier protein] (R12804, EC 6.2.1.61)
* ATP + Salicylate + Peptidyl-carrier protein <=> AMP + Diphosphate + Salicyl-[peptidyl-carrier protein] (R12805, EC 6.2.1.61)
* ATP + D-Alanine + G13185 <=> AMP + Diphosphate + G13186 (R12812, EC 6.1.1.13)
* ATP + D-Alanine + alpha-Glycosylated WTA <=> AMP + Diphosphate + G13180 (R12863, EC 6.1.1.13)
* ATP + D-Alanine + beta-Glycosylated WTA <=> AMP + Diphosphate + G13171 (R12867, EC 6.1.1.13)
* ATP + D-Alanine + alpha-O-GlcNAcylated WTA <=> AMP + Diphosphate + G13175 (R12871, EC 6.1.1.13)
* ATP + D-Alanine + beta-O-GlcNAcylated WTA <=> AMP + Diphosphate + G13177 (R12873, EC 6.1.1.13)
* ATP + D-Alanine + G13178 <=> AMP + Diphosphate + G13179 (R12875, EC 6.1.1.13)
* ATP + D-Alanine + G13192 <=> AMP + Diphosphate + G13193 (R12904, EC 6.1.1.13)
* ATP + 3-Amino-2-hydroxy-4-methoxybenzoate + Nitrite <=> AMP + Diphosphate + Cremeomycin + H2O (R12943, EC 6.7.1.1)
* ATP + Indole-3-acetate + CoA <=> AMP + Diphosphate + S-2-(Indol-3-yl)acetyl-CoA (R12968, EC 6.2.1.75)
* Sulfoacetate + CoA + ATP <=> Sulfoacetyl-CoA + AMP + Diphosphate (R13030, EC 6.2.1.-)
* 3 ATP + NADPH + 4 CO2 + NADH + 4 Reduced ferredoxin + Hydroquinone + 6 H+ <=> 2 ADP + AMP + NADP+ + Oxaloacetate + 2 Orthophosphate + Diphosphate + NAD+ + 4 Oxidized ferredoxin + Quinone (R13207)
* 5 ATP + 6 NADPH + 3 HCO3- + Quinone + 6 H+ <=> 3 ADP + 2 AMP + 6 NADP+ + Pyruvate + 3 Orthophosphate + 2 Diphosphate + Hydroquinone + H2O (R13209)
* 3 ATP + 2 NADPH + 2 CO2 + CoA + 2 Reduced ferredoxin + Hydroquinone + H2O + 4 H+ <=> ADP + 2 AMP + 2 NADP+ + Acetyl-CoA + 3 Orthophosphate + Diphosphate + 2 Oxidized ferredoxin + Quinone (R13210)
* 4 ATP + 5 NADPH + 2 HCO3- + CoA + NAD+ + 4 H+ <=> 2 ADP + 2 AMP + 5 NADP+ + Acetyl-CoA + 2 Orthophosphate + 2 Diphosphate + NADH + H2O (R13211)
* ATP + 3-Aminoavenalumate + Nitrite <=> AMP + Diphosphate + 3-Diazoavenalumate + H2O (R13241, EC 6.7.1.2)
* ATP + Meromycolic acid + Acyl-carrier protein <=> AMP + Diphosphate + Meromycoloyl-[acp Pks13] (R13274, EC 6.2.1.-)
* ATP + 2 N1-Hydroxy-N1-succinylputrescine <=> AMP + Diphosphate + Pre-putrebactin (R13315, EC 6.3.2.63)
* ATP + Pre-putrebactin <=> AMP + Diphosphate + Putrebactin (R13316, EC 6.3.2.63)
* 2 ATP + 2 N1-Hydroxy-N1-succinylputrescine <=> 2 AMP + 2 Diphosphate + Putrebactin (R13317, EC 6.3.2.63)
* ATP + 2 N1-Hydroxy-N1-succinylcadaverine <=> AMP + Diphosphate + Bisucaberin B (R13318, EC 6.3.2.64)
* ATP + Bisucaberin B <=> AMP + Diphosphate + Bisucaberin (R13319, EC 6.3.2.64)
* 2 ATP + 2 N1-Hydroxy-N1-succinylcadaverine <=> 2 AMP + 2 Diphosphate + Bisucaberin (R13320, EC 6.3.2.64)
* 2 ATP + 2 L-Glutamine + 2 FMN <=> 2 AMP + 2 Diphosphate + 2 3-Amino-1,5-dihydropyridine-2,6-dione + 2 Reduced FMN (R13353, EC 4.3.3.9)
* 2 ATP + 2 L-Glutamine + Oxygen + 2 FMN <=> 2 AMP + 2 Diphosphate + Indigoidine + 2 H2O + 2 Reduced FMN (R13355, EC 4.3.3.9)
* (25R)-3-Oxocholest-4-en-26-oate + ATP + CoA <=> (25R)-3-Oxocholest-4-en-26-oyl-CoA + AMP + Diphosphate (R13461, EC 6.2.1.42)
* ATP + L-beta-Phenylalanine + CoA <=> AMP + Diphosphate + beta-Phenylalanoyl-CoA (R13496, EC 6.2.1.78)
* [(3R)-beta-Phenylalanyl]adenylate + CoA <=> AMP + beta-Phenylalanoyl-CoA (R13498, EC 6.2.1.78)
* 2 ATP + 2 3-(4-Hydroxyphenyl)pyruvate <=> 2 AMP + 2 Diphosphate + Atromentin (R13505, EC 6.4.1.10)
* ATP + 3-(4-Hydroxyphenyl)pyruvate + Peptidyl-carrier protein <=> AMP + Diphosphate + 3-(4-Hydroxyphenyl)pyruvoyl-[pcp] (R13506, EC 6.4.1.10)
* ATP + 3-(4-Hydroxyphenyl)pyruvate + 3-(4-Hydroxyphenyl)pyruvoyl-[pcp] <=> AMP + Diphosphate + Atromentin + Peptidyl-carrier protein (R13507, EC 6.4.1.10)
* 2 ATP + 2 Phenylpyruvate <=> 2 AMP + 2 Diphosphate + Polyporic acid (R13509, EC 6.4.1.11)
* ATP + Phenylpyruvate + Peptidyl-carrier protein <=> AMP + Diphosphate + 3-Pheny-2-oxopropanoyl-[pcp] (R13510, EC 6.4.1.11)
* ATP + Phenylpyruvate + 3-Pheny-2-oxopropanoyl-[pcp] <=> AMP + Diphosphate + Polyporic acid + Peptidyl-carrier protein (R13511, EC 6.4.1.11)
* 2 ATP + 2 Indolepyruvate <=> 2 AMP + 2 Diphosphate + Didemethylasterriquinone D (R13526, EC 6.4.1.12)
* [Protein]-L-cysteine + Pyridinium-3,5-biscarboxylic acid mononucleotide + ATP + Reduced acceptor <=> [Protein]-L-cysteine + Pyridinium-3-carboxy-5-thiocarboxylic acid mononucleotide + AMP + Diphosphate + Acceptor (R13530, EC 4.4.1.45)
* [Protein]-L-cysteine + 5-Carboxy-1-(5-O-phospho-beta-D-ribofuranosyl)pyridin-1-ium-3-carbonyl adenylate + Reduced acceptor <=> [Protein]-L-cysteine + Pyridinium-3-carboxy-5-thiocarboxylic acid mononucleotide + AMP + Acceptor (R13531, EC 4.4.1.45)
* [Protein]-L-cysteine + Pyridinium-3-carboxy-5-thiocarboxylic acid mononucleotide + ATP + Reduced acceptor <=> [Protein]-L-cysteine + Pyridinium-3,5-bisthiocarboxylate mononucleotide + AMP + Diphosphate + Acceptor (R13532, EC 4.4.1.45)
* [Protein]-L-cysteine + 1-(5-O-Phospho-beta-D-ribofuranosyl)-5-(sulfanylcarbonyl)pyridin-1-ium-3-carbonyl adenylate + Reduced acceptor <=> [Protein]-L-cysteine + Pyridinium-3,5-bisthiocarboxylate mononucleotide + AMP + Acceptor (R13533, EC 4.4.1.45)
* ATP + L-Lysine + [L-Lysyl-carrier protein] <=> AMP + Diphosphate + L-Lysyl-[L-lysyl-carrier protein] (R13534, EC 6.2.1.77)
* (L-Lysyl)adenylate + [L-Lysyl-carrier protein] <=> AMP + L-Lysyl-[L-lysyl-carrier protein] (R13536, EC 6.2.1.77)

Pathways
* Purine metabolism (map00230)
* Zeatin biosynthesis (map00908)
* Biosynthesis of plant secondary metabolites (map01060)
* Biosynthesis of alkaloids derived from histidine and purine (map01065)
* Biosynthesis of plant hormones (map01070)
* Metabolic pathways (map01100)
* Biosynthesis of secondary metabolites (map01110)
* Nucleotide metabolism (map01232)
* Biosynthesis of cofactors (map01240)
* Antifolate resistance (map01523)
* cGMP-PKG signaling pathway (map04022)
* cAMP signaling pathway (map04024)
* FoxO signaling pathway (map04068)
* mTOR signaling pathway (map04150)
* PI3K-Akt signaling pathway (map04151)
* AMPK signaling pathway (map04152)
* Longevity regulating pathway (map04211)
* Olfactory transduction (map04740)
* Taste transduction (map04742)
* Regulation of lipolysis in adipocytes (map04923)
* Renin secretion (map04924)
* Aldosterone synthesis and secretion (map04925)
* Cortisol synthesis and secretion (map04927)
* Parathyroid hormone synthesis, secretion and action (map04928)
* Cushing syndrome (map04934)
* Parkinson disease (map05012)
* Pathways of neurodegeneration - multiple diseases (map05022)
* Morphine addiction (map05032)

Modules
* Adenine ribonucleotide biosynthesis, IMP => ADP,ATP (M00049)
* Adenine ribonucleotide degradation, AMP => Urate (M00958)
* Pentose bisphosphate pathway (nucleoside degradation), archaea, nucleoside/NMP => 3-PGA/glycerone phosphate (M00968)

Networks
* Purine salvage pathway (nt06027)
* Methionine metabolism (nt06030)
* Neuroactive ligand signaling (nt06544)

Classification
* Compounds with biological roles > Nucleic acids > Nucleotides > Ribonucleotides
* Glycosides > N-glycosides

Comment
* Same as: D02769

Cross-references
* CAS: 61-19-8
* PubChem: 3322
* ChEBI: 16027
* KNApSAcK: C00019347
* PDB-CCD: A[PDBj] AMP[PDBj] AP7[PDBj]
* J-GLOBAL: J4.814C
